glycerol degradation I

Organisms with evidence: Escherichia coli str. K-12 substr. MG1655, Thermotoga maritima, Arabidopsis thaliana, Homo sapiens
Source: MetaCyc

Identifier: PWY-4261
Pathway class: Fatty Acid and Lipid Degradation; Glycerol Degradation
Part of: glycerol and glycerophosphodiester degradation
Linked pathways: glycerone phosphate -> gluconeogenesis I -> Glycolysis
Expected taxonomic range: Archaea; Bacteria; Viridiplantae; Fungi

Reactions in order:
1. glycerol [out] <=> glycerol (TRANS-RXN-131)
   enzyme: diffusion of glycerol, gene not recorded
2. glycerol + ATP <=> H+ + sn-glycerol 3-phosphate + ADP (EC 2.7.1.30; GLYCEROL-KIN-RXN)
   enzyme: glycerol kinase, gene not recorded
   enzyme: glycerol kinase [Escherichia coli], encoded by glpK (b3926); cofactors: Mg2+; activated by ATP; inhibited by sn-glycerol 3-phosphate (competitive), adenylyl-imidodiphosphate, β-D-fructose 1,6-bisphosphate (noncompetitive), Crr (uncompetitive), 5'-[p-(fluorosulphonyl)benzoyl]adenosine, ADP (competitive), adenylyl-imidodiphosphate (competitive); located in cytosol
   enzyme: glycerol kinase [Thermotoga maritima], encoded by glpK1, glpK2
   enzyme: glycerol kinase [Arabidopsis thaliana], encoded by At1g80460; located in cytosol
3. an electron-transfer quinone [out] + sn-glycerol 3-phosphate => an electron-transfer quinol [out] + glycerone phosphate (EC 1.1.5.3; RXN-15745)
   enzyme: glycerol-3-phosphate dehydrogenase [Homo sapiens], encoded by GPD2 (P43304); cofactors: FAD; activated by Ca2+ (allosteric)
   enzyme: glycerol-3-phosphate dehydrogenase [Arabidopsis thaliana], encoded by AT3g10370 (At3g10370)

Genes (6): glpK, glpK1, glpK2, At1g80460, GPD2, AT3g10370
